Possible Homo sapiens genes, matched automatically to the figure's text: ITGB3, NRP1, ABCG2, CDH1, GSK3B, TNC

Caption: NRP-1/TNC/Integrin β3/FAK/Akt/NF-kB schematic signaling pathway. Schema to illustrate the identified mechanism by which NRP-1 activates TNC-dependent integrin β3 signaling via phosphorylation of FAK/Akt-473/NF-κB p65. In addition, NRP-1 upregulates TNFR2 expression and downregulates BCRP/ABCG2, TNFR1, and PI3K/Akt-308. Solid black lines indicate identified direct interactions in the pathway whereas dashed lines indicate indirect effects of NRP-1 overexpression via unidentified mechanisms. The key denotes the arrows and colors used in the illustration
Paper: Neuropilin-1 promotes the oncogenic Tenascin-C/integrin β3 pathway and modulates chemoresistance in breast cancer cells. Adviti Naik, et al. BMC Cancer. 2018;18:533. PMC5935908, Fig. 8
Pathway figure: NRP-1/TNC/Integrin B3/FAK/Akt/NFKB schematic signaling pathway
